Category: Supported (part 2 of 2)
Organism: Homo sapiens
Source: HPA subcellular, reliability

Members (4516):
MNDA, MOB1B, MOB2, MOBP, MOCOS, MOCS2, MOGS, MORC2, MORF4L1, MOSPD2, MPDU1, MPG, MPHOSPH6, MPHOSPH8, MPL, MPLKIP, MPO, MPP1, MPP4, MPP7, MPRIP, MPV17L, MPZL1, MR1, MRAP, MRFAP1, MRGBP, MRI1, MRM1, MRM3, MRPL11, MRPL12, MRPL14, MRPL15, MRPL18, MRPL19, MRPL2, MRPL20, MRPL28, MRPL34, MRPL36, MRPL37, MRPL38, MRPL39, MRPL40, MRPL41, MRPL42, MRPL46, MRPL47, MRPL48
MRPL50, MRPL51, MRPL52, MRPL53, MRPL57, MRPL58, MRPS11, MRPS14, MRPS15, MRPS16, MRPS18B, MRPS2, MRPS21, MRPS22, MRPS23, MRPS25, MRPS26, MRPS27, MRPS28, MRPS31, MRPS34, MRPS35, MRPS5, MRPS6, MRPS9, MRTFA, MRTFB, MS4A1, MSANTD2, MSC, MSH2, MSH6, MSI2, MSLN, MSMP, MSRA, MSX1, MSX2, MT-CO1, MT-CYB, MTA3, MTAP, MTARC1, MTERF1, MTERF3, MTERF4, MTF2, MTFR1, MTG1, MTHFD2
MTHFS, MTIF3, MTM1, MTMR2, MTOR, MTPAP, MTREX, MTSS2, MTUS2, MTX2, MUC1, MUC5B, MUS81, MUTYH, MVB12A, MVK, MX1, MXD4, MXI1, MYB, MYBBP1A, MYBL1, MYBL2, MYCBP2, MYCT1, MYD88, MYEF2, MYF5, MYF6, MYG1, MYH9, MYLK2, MYNN, MYO10, MYO18B, MYO1G, MYO3A, MYO5C, MYO6, MYO9B, MYOF, MYOG, MYPN, MYSM1, MZF1, MZT2A, MZT2B, N4BP3, NAA10, NAA11
NAA15, NAA20, NAA25, NAA30, NAA38, NAA40, NAA50, NADK2, NAGS, NAIF1, NANOG, NANOGP8, NANOS3, NAP1L4, NAPG, NARF, NARS1, NAT8, NAV2, NBN, NBR1, NCAM2, NCAPD2, NCAPD3, NCAPG2, NCAPH, NCAPH2, NCBP1, NCBP2, NCCRP1, NCDN, NCF2, NCKAP1L, NCKIPSD, NCOA2, NCOA3, NCOA5, NCOA6, NCOR2, NCS1, NDC1, NDC80, NDFIP2, NDNF, NDP, NDRG1, NDRG4, NDUFA1, NDUFA13, NDUFA4
NDUFA4L2, NDUFA8, NDUFAB1, NDUFAF4, NDUFAF8, NDUFB1, NDUFB11, NDUFB5, NDUFC1, NDUFS1, NDUFS3, NDUFS4, NECAB3, NECTIN4, NEDD4, NEDD9, NEIL1, NEIL2, NEK1, NEK11, NEK2, NEK4, NEK6, NEK7, NELFA, NELFB, NELFCD, NEPRO, NEU1, NEU3, NEURL1B, NEUROD4, NEXMIF, NEXN, NF1, NFATC1, NFATC2, NFATC3, NFATC4, NFIB, NFIX, NFKB1, NFKBIE, NFKBIL1, NFKBIZ, NFS1, NFU1, NFX1, NFYA, NFYB
NFYC, NGRN, NHEJ1, NHERF2, NHLRC1, NHS, NHSL3, NIBAN1, NICN1, NIN, NIP7, NIPBL, NIPSNAP2, NIT2, NKAP, NKRF, NKTR, NKX2-5, NLE1, NLGN3, NLRC3, NLRC4, NLRC5, NLRP1, NLRP11, NLRP2, NLRP5, NLRX1, NMBR, NMD3, NME1, NME2, NME4, NME7, NME8, NMI, NMNAT1, NMNAT3, NMT1, NMT2, NMUR2, NOA1, NOC4L, NOCT, NOD2, NOL10, NOL11, NOL3, NOL4, NOL7
NOL8, NOL9, NOMO1, NOP10, NOP53, NOS1, NOTCH2, NOTCH3, NOVA1, NPAP1, NPAS3, NPEPPS, NPLOC4, NPY, NQO2, NR0B1, NR0B2, NR1D1, NR1D2, NR1H4, NR1I2, NR1I3, NR2C1, NR2C2AP, NR2F6, NR3C1, NR3C2, NR4A1, NR4A2, NR5A1, NRBP1, NRDE2, NRF1, NRG2, NRIP1, NRL, NRXN1, NSD1, NSD2, NSF, NSL1, NSMCE1, NSMCE2, NSMF, NSRP1, NT5C, NT5C3A, NT5E, NTAQ1, NTNG1
NTRK2, NTRK3, NTS, NTSR1, NUBP1, NUBPL, NUCB1, NUCKS1, NUDCD1, NUDCD2, NUDT1, NUDT11, NUDT15, NUDT16, NUDT18, NUDT21, NUDT4, NUF2, NUFIP2, NUGGC, NUMA1, NUMB, NUP133, NUP42, NUP62, NUP85, NUPR1, NXF3, NXT1, NXT2, OARD1, OAS1, OAS3, OASL, OAT, OAZ3, OCLN, ODAM, ODF2, OGA, OGFOD1, OGFOD2, OGN, OGT, OIP5, OLFM2, OLFM4, OLFML3, ONECUT1, ONECUT2
ONECUT3, OPA1, OPRK1, OR10P1, OR13C2, OR13C5, OR2C3, ORAI2, ORC1, ORC2, ORC3, ORC4, ORC5, ORC6, ORMDL1, ORMDL2, ORMDL3, OS9, OSBP, OSBPL3, OSBPL6, OSBPL9, OSGEP, OSGEPL1, OSTF1, OTC, OTUD4, OTX2, OVCA2, OVGP1, OXA1L, OXGR1, OXSR1, P3H2, P4HA1, P4HB, PA2G4, PABIR1, PABPC1, PABPN1, PACRG, PACSIN3, PADI3, PAF1, PAFAH1B1, PAFAH1B2, PAG1, PAIP2, PAK1, PAK1IP1
PAK2, PAK4, PAK5, PAK6, PALB2, PALD1, PALLD, PALM2AKAP2, PALMD, PANK2, PANX2, PAPOLA, PAPOLG, PAQR8, PARD3, PARD3B, PARD6B, PARG, PARK7, PARL, PARN, PARP1, PARP10, PARP11, PARP14, PARP2, PARP3, PARP4, PARP9, PARPBP, PARVA, PARVB, PASK, PATJ, PATL1, PATZ1, PAWR, PAX2, PAX5, PAX9, PAXX, PBOV1, PBX2, PBXIP1, PCBP1, PCBP2, PCBP4, PCCA, PCDHA4, PCDHB3
PCDHGB2, PCF11, PCGF2, PCGF3, PCGF5, PCIF1, PCLAF, PCM1, PCMT1, PCNT, PCSK5, PDCD11, PDCD6, PDE2A, PDE4A, PDE4B, PDE4DIP, PDE6D, PDE9A, PDGFC, PDGFRB, PDHA1, PDHB, PDIA4, PDIA6, PDIK1L, PDK3, PDLIM1, PDLIM2, PDLIM3, PDLIM4, PDPN, PDSS2, PDX1, PDZD2, PDZRN3, PEA15, PEAK1, PECR, PEDS1, PELI1, PEMT, PER1, PER2, PER3, PEX1, PEX13, PEX14, PEX19, PEX2
PEX5, PEX7, PFDN2, PFDN5, PFKP, PGAM5, PGAP6, PGBD5, PGLS, PGM1, PHB1, PHC1, PHC2, PHC3, PHF1, PHF10, PHF11, PHF2, PHF20, PHF23, PHF6, PHF7, PHF8, PHKG2, PHLDA1, PHLDB2, PHOX2A, PHYHIP, PI4K2B, PI4KB, PIAS3, PIAS4, PIBF1, PICK1, PIF1, PIK3C2A, PIK3CB, PIK3CG, PIK3R5, PIM1, PIM3, PIN1, PIN4, PINX1, PIP4K2B, PIP4K2C, PIP5K1A, PIP5KL1, PIR, PISD
PITPNM1, PITPNM2, PITRM1, PITX1, PIWIL4, PJA2, PKD2, PKHD1, PKMYT1, PKN2, PLA2G15, PLA2G4A, PLA2G6, PLAA, PLAG1, PLAGL1, PLAUR, PLCB3, PLCD4, PLCE1, PLEC, PLEKHG6, PLEKHM1, PLEKHN1, PLEKHO1, PLIN2, PLIN3, PLIN5, PLK4, PLPP1, PLPP2, PLPP3, PLPPR1, PLRG1, PLSCR1, PLSCR2, PLSCR3, PLXDC2, PLXNA1, PMEL, PMEPA1, PMF1, PMM1, PMS2, PNISR, PNKP, PNMA8A, PNN, PNO1, PNP
PNPT1, PNRC2, POC1A, POF1B, POGLUT1, POGLUT2, POGZ, POLA1, POLA2, POLB, POLD1, POLD3, POLE2, POLG, POLG2, POLI, POLL, POLM, POLQ, POLR1B, POLR1C, POLR1E, POLR1F, POLR1H, POLR2B, POLR2C, POLR2D, POLR2E, POLR2F, POLR2G, POLR2K, POLR2L, POLR3A, POLR3G, POLR3H, POLRMT, POMP, POP1, POP5, POP7, POPDC1, POR, POT1, POU2AF3, POU2F3, POU3F2, POU3F4, POU4F3, POU5F1, POU5F1B
POU6F1, PPA1, PPARA, PPARGC1A, PPARGC1B, PPFIA1, PPHLN1, PPIB, PPID, PPIE, PPIF, PPIG, PPIL1, PPIP5K1, PPM1A, PPM1D, PPM1H, PPM1K, PPM1N, PPME1, PPP1CA, PPP1CB, PPP1CC, PPP1R12A, PPP1R13B, PPP1R13L, PPP1R14A, PPP1R16B, PPP2CB, PPP2R3B, PPP2R3C, PPP2R5A, PPP2R5D, PPP2R5E, PPP3CA, PPP3CB, PPP4C, PPP4R3A, PPP4R3B, PPP4R4, PPP5C, PPP6R2, PPT1, PPWD1, PQBP1, PRAC1, PRC1, PRCP, PRDM1, PRDM10
PRDM14, PRDM15, PRDM16, PRDM4, PRDM5, PRDM8, PRDX2, PRDX3, PRDX4, PRDX5, PRDX6, PRELID1, PREP, PREX1, PRIM2, PRKAA1, PRKAA2, PRKACB, PRKCB, PRKCE, PRKCI, PRKCZ, PRKD1, PRKD2, PRKD3, PRKN, PRKRA, PRKRIP1, PRKX, PRMT1, PRMT2, PRMT5, PRMT6, PRORP, PRPF31, PRPF6, PRPF8, PRR13, PRR7, PRRC2A, PRRT2, PRRX1, PRUNE1, PSAP, PSCA, PSEN1, PSKH1, PSMA1, PSMA4, PSMA5
PSMA6, PSMB1, PSMB4, PSMB5, PSMB6, PSMB7, PSMB9, PSMC1, PSMC2, PSMC3IP, PSMC4, PSMC5, PSMD10, PSMD14, PSMD9, PSME3, PSME3IP1, PSME4, PSRC1, PSTPIP1, PTBP1, PTCD3, PTCH2, PTEN, PTGES, PTGS2, PTH1R, PTHLH, PTK2, PTK2B, PTK6, PTK7, PTN, PTOV1, PTPN1, PTPN11, PTPN14, PTPN2, PTPN20, PTPN23, PTPN6, PTPN7, PTPRK, PTPRR, PTRH2, PTTG1, PTTG1IP, PUM3, PURB, PUS1
PVR, PWP2, PWWP2A, PXK, PYCARD, PYCR3, PYDC2, PYGL, PYGO2, PYM1, QKI, QPCTL, QSOX1, QSOX2, R3HDM2, RAB11A, RAB11FIP2, RAB11FIP3, RAB11FIP4, RAB13, RAB14, RAB1A, RAB1B, RAB20, RAB22A, RAB23, RAB24, RAB25, RAB31, RAB34, RAB3GAP2, RAB3IP, RAB41, RAB43, RAB5A, RAB5B, RAB5IF, RAB6A, RAB6B, RAB8A, RABEP1, RABEP2, RABEPK, RABGEF1, RABL2B, RABL6, RAC1, RACK1, RAD17, RAD18
RAD23A, RAD23B, RAD50, RAD51, RAD51C, RADX, RAE1, RAET1E, RAET1G, RAET1L, RAF1, RAI14, RALA, RALBP1, RALGAPA2, RAMAC, RAMP3, RAN, RANBP2, RANBP6, RANBP9, RANGAP1, RANGRF, RAP1GDS1, RAPGEF1, RAPGEF2, RAPGEF5, RARA, RARG, RARS1, RASGRF2, RASGRP1, RASGRP2, RASGRP4, RASSF2, RASSF3, RASSF7, RAVER1, RB1, RB1CC1, RBAK, RBBP5, RBBP8, RBBP9, RBFOX2, RBFOX3, RBL2, RBM11, RBM14, RBM17
RBM19, RBM28, RBM34, RBM38, RBM39, RBM45, RBM5, RBM8A, RBMX, RBMX2, RBPJ, RBPMS, RBSN, RBX1, RC3H1, RCHY1, RCN1, RCN3, RDH10, RDH13, RDM1, RDX, RECK, RECQL, RECQL5, REEP4, REEP5, REEP6, RELB, RELL1, RELT, REPIN1, REPS1, RER1, RERE, RESF1, REST, RETREG1, REV1, REXO1, REXO2, REXO4, RFC2, RFC3, RFX5, RFXAP, RGCC, RGP1, RGS10, RGS12
RGS19, RGS2, RGS22, RGS3, RGS5, RGS7, RHBDD1, RHEX, RHOA, RHOT2, RIC8B, RIF1, RIGI, RILPL2, RIOK1, RIOX1, RIOX2, RIPOR1, RIPOR2, RIT2, RITA1, RLBP1, RLIM, RMDN1, RMDN2, RMI1, RMI2, RMND1, RMND5A, RNASEL, RND1, RNF111, RNF113A, RNF114, RNF125, RNF13, RNF14, RNF144A, RNF146, RNF187, RNF213, RNF216, RNF220, RNF24, RNF34, RNF38, RNF4, RNF40, RNF5, RNF6
RNF7, RNF8, RNMT, RNPC3, RNPS1, ROBO1, ROCK2, ROPN1L, RORA, RORC, RPA4, RPAP2, RPF1, RPF2, RPGR, RPL10A, RPL14, RPL17, RPL18, RPL21, RPL23, RPL28, RPL29, RPL3, RPL34, RPL36, RPL36A, RPL38, RPL4, RPL41, RPL5, RPL7, RPL8, RPL9P8, RPLP0, RPLP1, RPN2, RPP25, RPP38, RPRD1A, RPRD1B, RPS12, RPS14, RPS18, RPS19, RPS19BP1, RPS20, RPS21, RPS23, RPS25
RPS27A, RPS27L, RPS29, RPS3, RPS5, RPS6KA1, RPS6KA2, RPS6KA3, RPS6KA4, RPS6KA6, RPS6KB1, RPS6KB2, RPS6KC1, RPS7, RPSA, RPTOR, RPUSD4, RRAGC, RREB1, RRM1, RRM2, RRN3, RRP12, RRP7A, RRP8, RRS1, RSBN1L, RSC1A1, RSL1D1, RTCB, RTEL1, RTF2, RTN1, RTN3, RTP4, RTRAF, RUFY1, RUFY3, RUNX1T1, RUNX3, RUVBL1, RUVBL2, RXRA, RXRB, RYBP, S100A1, S100A11, S100A4, S100A7, S100A8
S100A9, S100P, S100PBP, S1PR1, S1PR4, SAAL1, SAFB2, SAMD5, SAMD9, SAMHD1, SAMM50, SAP130, SAP18, SAP30, SAP30L, SAPCD2, SAR1A, SARAF, SARM1, SARNP, SART3, SATB1, SATB2, SAV1, SAXO1, SAYSD1, SBDS, SBF1, SCAI, SCAMP2, SCAMP3, SCAPER, SCARA3, SCEL, SCG3, SCGN, SCMH1, SCN1A, SCN5A, SCNN1D, SCO2, SCP2, SCRN2, SCRT1, SCUBE3, SCYL1, SCYL3, SDCBP, SDCBP2, SDCCAG8
SDE2, SDF4, SDHA, SDHAF1, SDHB, SEC13, SEC14L1, SEC14L2, SEC16A, SEC23A, SEC23B, SEC24C, SEC31A, SEC31B, SEC61A1, SEC61B, SEC63, SECISBP2, SELENBP1, SELENOO, SEMA5B, SENP1, SENP2, SENP3, SENP6, SENP7, SEPTIN10, SEPTIN12, SEPTIN4, SEPTIN7, SERGEF, SERINC5, SERPINB1, SERPINB10, SERPINB3, SERPINB4, SERPINB5, SERPINH1, SERTAD2, SERTAD4, SESN1, SETBP1, SETD1A, SETD1B, SETD6, SETDB1, SETMAR, SETSIP, SETX, SF1
SF3A2, SF3A3, SF3B3, SF3B6, SFMBT2, SFN, SFR1, SGF29, SGK2, SGMS2, SGPL1, SGPP1, SGSM3, SGTA, SH2D3C, SH3BGRL, SH3BGRL2, SH3BP1, SH3D19, SH3GL1, SH3GLB1, SH3GLB2, SH3KBP1, SH3RF1, SH3RF3, SHANK1, SHB, SHC3, SHFL, SHLD2, SHMT1, SHMT2, SHQ1, SIAH2, SIAH3, SIGLEC10, SIM2, SIMC1, SIN3A, SIPA1L3, SIRT1, SIRT2, SIRT5, SIRT6, SIRT7, SIX1, SIX2, SIX5, SKA1, SKAP2
SKI, SKIC3, SKIL, SKP2, SLBP, SLC11A2, SLC13A3, SLC14A1, SLC15A3, SLC16A10, SLC16A13, SLC16A3, SLC16A7, SLC17A5, SLC1A5, SLC1A6, SLC20A1, SLC22A4, SLC24A2, SLC25A10, SLC25A13, SLC25A17, SLC25A19, SLC25A23, SLC25A25, SLC25A26, SLC25A27, SLC25A3, SLC25A31, SLC25A4, SLC25A42, SLC25A46, SLC25A5, SLC26A11, SLC26A6, SLC26A7, SLC2A10, SLC2A12, SLC2A14, SLC2A2, SLC2A3, SLC2A5, SLC30A1, SLC30A5, SLC30A7, SLC30A8, SLC34A2, SLC35A2, SLC35B1, SLC35C1
SLC35C2, SLC35D2, SLC35G2, SLC38A2, SLC38A9, SLC39A7, SLC41A3, SLC44A1, SLC46A1, SLC48A1, SLC49A4, SLC4A1AP, SLC4A7, SLC5A12, SLC5A3, SLC66A1, SLC6A13, SLC6A4, SLC7A2, SLC7A5, SLC8A1, SLC8A3, SLC9A1, SLC9A2, SLC9A3, SLC9A6, SLC9A7, SLC9B1, SLC9C2, SLCO1A2, SLCO1B1, SLCO1B3, SLCO4A1, SLCO5A1, SLFN11, SLIRP, SLIT3, SLITRK6, SLU7, SLX1B, SLX4, SLX9, SMAD1, SMAD2, SMAD4, SMAD5, SMAD7, SMAGP, SMAP2, SMARCA1
SMARCA2, SMARCA4, SMARCA5, SMARCAL1, SMARCB1, SMARCD1, SMARCE1, SMC1B, SMC2, SMC3, SMC4, SMC5, SMC6, SMCHD1, SMDT1, SMG1, SMG5, SMG6, SMG7, SMN1, SMOX, SMPD3, SMTN, SMUG1, SMURF2, SNAI1, SNAI2, SNAP23, SNAP29, SNAPC2, SNAPC3, SNAPC5, SNCAIP, SNCG, SNF8, SNIP1, SNRNP200, SNRNP25, SNRNP35, SNRNP40, SNRNP48, SNRPA, SNRPA1, SNRPB, SNRPB2, SNRPD2, SNRPD3, SNTG2, SNUPN, SNURF
SNX10, SNX14, SNX16, SNX25, SNX27, SNX5, SNX6, SNX8, SNX9, SOCS1, SOD2, SORBS1, SORT1, SOX10, SOX11, SOX30, SOX4, SOX5, SOX6, SP100, SP110, SP2, SP3, SP6, SPACA1, SPACA9, SPAG1, SPAG5, SPAG6, SPAG7, SPAG8, SPART, SPAST, SPATA18, SPATA24, SPATA4, SPATA7, SPC24, SPDYA, SPECC1, SPECC1L, SPEF2, SPESP1, SPG11, SPG21, SPHK1, SPHK2, SPI1, SPICE1, SPIDR
SPIN1, SPINK2, SPINT1, SPMIP6, SPMIP9, SPPL2A, SPPL3, SPR, SPRED1, SPRTN, SPRY2, SPTBN2, SPTLC1, SQOR, SQSTM1, SRA1, SRC, SRCAP, SREBF2, SRF, SRGN, SRP19, SRP68, SRPK1, SRPK2, SRSF10, SRSF11, SRSF3, SRSF4, SRSF5, SRSF6, SRSF8, SRSF9, SS18L1, SSBP1, SSR1, SSR4, SSTR2, SSTR5, SSX2IP, ST7, ST8SIA2, ST8SIA3, ST8SIA4, STAB2, STAG1, STAG2, STAG3, STAM, STAM2
STAMBP, STAP1, STARD10, STARD3NL, STAT2, STAT4, STAT5B, STAT6, STAU2, STEAP2, STEEP1, STH, STIL, STING1, STK10, STK17A, STK17B, STK24, STK35, STK36, STK38, STK38L, STK39, STK4, STK40, STMN3, STN1, STOM, STOML1, STOML2, STOML3, STOX1, STRADA, STRIP1, STT3B, STUB1, STX10, STX18, STX5, STX6, STX7, SUB1, SUDS3, SUFU, SUGT1, SULT2A1, SUMO1, SUMO2, SUMO3, SUMO4
SUN2, SUPT16H, SUPT3H, SUPT5H, SUPT7L, SUPV3L1, SURF4, SUZ12, SV2C, SVIL, SWAP70, SWI5, SYBU, SYCE2, SYCP2L, SYF2, SYMPK, SYNE1, SYNE3, SYNGR1, SYNM, SYT13, SYT14, SYVN1, TACC2, TACR2, TACSTD2, TADA1, TADA3, TAF1, TAF10, TAF11, TAF1A, TAF1B, TAF1C, TAF1D, TAF3, TAF4B, TAF5, TAF5L, TAF6, TAF6L, TANK, TAP2, TAPT1, TARBP2, TAS1R3, TASL, TATDN1, TAX1BP3
TBC1D1, TBC1D14, TBC1D15, TBC1D24, TBC1D30, TBC1D31, TBC1D5, TBCA, TBCB, TBCC, TBL1Y, TBL2, TBP, TBPL1, TBX18, TBX3, TBXA2R, TBXT, TCAF2, TCEA1, TCEA2, TCEAL7, TCF12, TCF15, TCF20, TCF21, TCF4, TCF7L1, TCFL5, TCP11L2, TDG, TDP1, TDP2, TDRD7, TDRP, TEAD2, TEAD4, TEC, TECPR1, TECR, TEK, TEKT2, TEKT3, TEKT4, TELO2, TEN1, TENT4A, TENT4B, TENT5C, TEPSIN
TERF2, TERT, TES, TESC, TESPA1, TET1, TEX264, TFAP2C, TFCP2, TFDP2, TFDP3, TFEB, TFEC, TFPT, TFRC, TGFB1I1, TGFBR1, TGFBR2, TGIF1, TGOLN2, TGS1, THAP1, THAP11, THAP4, THAP5, THAP7, THOC3, THOC5, THOC6, THOC7, THOP1, THRB, THSD1, THYN1, TIA1, TIAL1, TIAM1, TIAM2, TICRR, TIGAR, TIGD7, TIMELESS, TIMM13, TIMM17A, TIMM23, TIMM29, TIMM50, TIMM8A, TIMM9, TLE1
TLE2, TLE3, TLE4, TLK1, TLN1, TLN2, TLR2, TM4SF20, TM7SF2, TM7SF3, TMBIM1, TMBIM4, TMC3, TMCO1, TMED10, TMED2, TMED3, TMEM106B, TMEM11, TMEM115, TMEM126B, TMEM130, TMEM134, TMEM135, TMEM141, TMEM192, TMEM201, TMEM214, TMEM250, TMEM266, TMEM35A, TMEM65, TMEM70, TMEM87A, TMEM94, TMEM97, TMEM98, TMF1, TMIGD1, TMLHE, TMPRSS2, TMT1A, TMX1, TNFAIP8L3, TNFRSF11A, TNFRSF14, TNFRSF21, TNFRSF8, TNFSF13B, TNIK
TNIP1, TNK2, TNPO1, TNPO3, TNRC18, TNXB, TOM1, TOMM34, TOMM5, TOMM6, TONSL, TOP1, TOP1MT, TOP2A, TOPBP1, TOPORS, TOR1A, TOR1AIP1, TOX2, TP53I3, TP53INP1, TP53TG5, TPP2, TPPP, TPRG1, TPRKB, TPST1, TPT1, TPX2, TRA2A, TRABD2B, TRAF4, TRAF5, TRAF7, TRAIP, TRAPPC12, TRAPPC2L, TREX1, TRIB3, TRIM16, TRIM22, TRIM26, TRIM36, TRIM39, TRIM4, TRIM41, TRIM45, TRIM47, TRIM5, TRIM65
TRIM66, TRIM68, TRIM8, TRIP10, TRIP11, TRIP4, TRIP6, TRIT1, TRMT10A, TRMT10C, TRMU, TRNT1, TRPC4AP, TRPM4, TRPS1, TRPV2, TRRAP, TSC1, TSEN2, TSEN34, TSFM, TSG101, TSGA10, TSN, TSPAN14, TSPO, TSPYL1, TST, TTBK1, TTBK2, TTC17, TTC29, TTC5, TTC7B, TTF1, TTF2, TTLL12, TTLL6, TUBA8, TUBB, TUBB1, TUBB2B, TUBB3, TUBB6, TUBB8, TUBB8B, TUBG2, TUBGCP2, TUBGCP4, TUBGCP5
TULP3, TUT1, TUT4, TUT7, TVP23B, TVP23C, TWF1, TWIST2, TWSG1, TXK, TXNDC11, TXNL4A, TXNL4B, TXNRD1, TYROBP, U2AF2, U2SURP, UACA, UAP1, UBA1, UBA2, UBAC1, UBAP1, UBASH3A, UBD, UBE2C, UBE2E1, UBE2I, UBE2L3, UBE2N, UBE2O, UBE2QL1, UBE2V2, UBE2Z, UBL4A, UBLCP1, UBN1, UBP1, UBQLN1, UBQLN2, UBQLN4, UBR4, UBR5, UBXN1, UBXN4, UBXN8, UCHL1, UCHL5, UCP2, UFL1
UGDH, UGT1A6, UHMK1, UHRF1, UIMC1, ULBP1, ULBP2, UNC13D, UNC45A, UNC5CL, UNG, UNK, UNKL, UPF1, UPF2, UPRT, UQCC2, UQCRC1, URB1, URGCP, URI1, UROD, USB1, USF2, USO1, USP1, USP10, USP11, USP14, USP15, USP18, USP2, USP21, USP24, USP25, USP26, USP28, USP29, USP3, USP32, USP33, USP39, USP4, USP45, USP48, USP6, USP7, USP9X, UTP11, UTP14A
UTP18, UTP20, UTP3, UTP4, UTRN, UVSSA, VAC14, VAMP7, VARS1, VASH2, VASP, VBP1, VCPKMT, VDAC2, VDAC3, VDR, VEZT, VGLL1, VHL, VIM, VIRMA, VKORC1, VKORC1L1, VMA22, VPS13A, VPS25, VPS29, VPS36, VPS4A, VPS53, VPS72, VRK1, VRK2, VTA1, VTN, VWCE, WAPL, WARS2, WASHC1, WASHC2A, WASHC2C, WBP11, WBP2, WBP4, WDFY1, WDFY2, WDR1, WDR11, WDR13, WDR18
WDR24, WDR36, WDR4, WDR44, WDR46, WDR48, WDR54, WDR5B, WDR6, WDR74, WDR77, WDR90, WDTC1, WEE2, WHAMM, WHR1, WIPI1, WNK1, WWTR1, XAB2, XAF1, XIAP, XPA, XPNPEP3, XPO4, XPO6, XRCC5, XRN1, XRRA1, YAF2, YAP1, YARS1, YARS2, YBX1, YBX3, YES1, YIF1B, YIPF1, YIPF4, YIPF5, YJU2, YLPM1, YME1L1, YOD1, YWHAB, YWHAE, YWHAG, YWHAQ, YY1, ZBED4
ZBED6, ZBTB1, ZBTB14, ZBTB18, ZBTB34, ZBTB4, ZBTB42, ZBTB48, ZC3H12A, ZC3H12D, ZC3H13, ZC3H7A, ZC3H8, ZC3HAV1, ZC3HC1, ZCCHC9, ZDHHC17, ZDHHC2, ZDHHC20, ZDHHC7, ZDHHC9, ZEB1, ZEB2, ZFHX3, ZFP90, ZFPM2, ZFYVE1, ZGPAT, ZHX1, ZHX3, ZIC1, ZIC2, ZIC3, ZKSCAN3, ZKSCAN4, ZKSCAN7, ZMAT3, ZMAT5, ZMIZ1, ZMIZ2, ZMYM6, ZMYND11, ZMYND8, ZNF112, ZNF12, ZNF143, ZNF146, ZNF148, ZNF16, ZNF174
ZNF175, ZNF184, ZNF185, ZNF212, ZNF219, ZNF224, ZNF232, ZNF239, ZNF24, ZNF256, ZNF260, ZNF263, ZNF266, ZNF318, ZNF322, ZNF330, ZNF346, ZNF350, ZNF354A, ZNF354C, ZNF366, ZNF367, ZNF383, ZNF385A, ZNF385B, ZNF395, ZNF404, ZNF410, ZNF425, ZNF436, ZNF438, ZNF446, ZNF45, ZNF462, ZNF470, ZNF471, ZNF473, ZNF480, ZNF488, ZNF517, ZNF540, ZNF559, ZNF577, ZNF589, ZNF606, ZNF622, ZNF629, ZNF639, ZNF641, ZNF653
ZNF655, ZNF671, ZNF674, ZNF74, ZNF746, ZNF766, ZNF774, ZNF778, ZNF800, ZNF821, ZNF85, ZRANB1, ZRANB3, ZUP1, ZW10, ZYX